Pathway figure: Leucosceptoside A from Devil’s Claw Modulates Psoriasis-like Inflammation via Suppression of the PI3K/AKT Signaling Pathway in Keratinocytes
Paper: Leucosceptoside A from Devil’s Claw Modulates Psoriasis-like Inflammation via Suppression of the PI3K/AKT Signaling Pathway in Keratinocytes. Ivanka K. Koycheva, et al. Molecules. 2021 Nov;26(22):7014. PMC8618597, F5
Automatic matches of the figure's words to Homo sapiens gene names (unchecked): IL22, IL17A, CCL2, PTGS2, HP, JAK2, STAT1, CCL20, DEFB4A, IL6, S100A7, DEFB1, MKI67
Automatic matches of the figure's words to Mus musculus gene names (unchecked): Il22, Il17a, Ccl2, Ptgs2, Hp, Jak2, Stat1, Ccl20, Il6, Defb1, Mki67

Caption: Proposed mechanism of action of H. procumbens extract (HP), pure verbascoside (VER) and leucosceptoside A (LEU) on the transcriptional regulation of genes related to inflammation and psoriasis in IFN-γ/IL-17A/IL-22-stimulated keratinocytes. The HaCaT cells exposed to the combination of pro-inflammatory cytokines respond with activation of NF-κB, JAK2/STAT1 and PI3K/AKT signaling pathways. Activation of JAK2 upon cytokine stimulation leads to STAT1 activation and its subsequent phosphorylation. Following NF-κB activation and nuclear translocation the phosphorylated STAT1 transcriptional activation of psoriasis-related inflammatory genes in the activated keratinocytes is induced (e.g., IL6, IL8, CCL20, CCL2, PTGS2, DEFB1, DEFB4A and S100A7). Simultaneously, the activation of the PI3K/AKT axis in psoriatic keratinocytes correlates with induction of hyperproliferation, disrupted differentiation and aggravation of the inflammatory milieu. The phenylethanoid glycosides VER and LEU both interfere with the psoriasis-related inflammation through suppression of the AKT signaling.
